Curated chemical-gene interactions, Comparative Toxicogenomics Database
Organism: Gallus gallus

Effects on cell and tissue processes:
- [Thiram affects carboxylic acid metabolic process] which results in decreased abundance of the compound, in Heart (PMID 36288636)

Compound: glyceric acid (MeSH C042971)
